suplatast tosilate
Mus musculus, Comparative Toxicogenomics Database, MeSH C073028

Interactions in context:
- suplatast tosilate inhibits the reaction [Lipopolysaccharides results in increased expression of TNF protein] (PMID 17296442)

Effects on cell and tissue processes:
- suplatast tosilate inhibits the reaction [Carbachol results in increased histamine secretion mediated by immunoglobulin], in Urine (PMID 17296442)
